ST6GALNAC5, ST6 (alpha-N-acetyl-neuraminyl-2,3-beta-galactosyl-1,3)-N-acetylgalactosaminide alpha-2,6-sialyltransferase 5 (Homo sapiens)
============================================================

Lipid-related gene in the LIPID MAPS Proteome Database (LMP004769). Gene ID 81849. UniProt Q9BVH7.

Synonyms: SIAT7E; ST6GalNAcV
Map Location: 1p31.1
EC Number: 2.4.99.-
Summary: ST6GALNAC5 belongs to a family of sialyltransferases that modify proteins and ceramides on the cell surface to alter cell-cell or cell-extracellular matrix interactions (Tsuchida et al., 2003 [PubMed 12668675]).[supplied by OMIM, Mar 2008]
Function: Involved in the biosynthesis of ganglioside GD1a from GM1b. It exhibits higher activity with glycolipids than with glycoproteins (By similarity).
Pathway: Protein modification; protein glycosylation.
Similarity: Belongs to the glycosyltransferase 29 family.
Subcellular Location: Golgi apparatus membrane ; Single-pass type II membrane protein .
KEGG pathways: Glycosphingolipid biosynthesis - ganglio series; Metabolic pathways
Reactome pathways: Sialic acid metabolism; Synthesis of substrates in N-glycan biosythesis
GO function: alpha-N-acetylgalactosaminide alpha-2,6-sialyltransferase activity (ISS); sialyltransferase activity (ISS)
GO process: glycosphingolipid biosynthetic process (ISS); oligosaccharide biosynthetic process (ISS); protein glycosylation (IEA); sialylation (ISS)
GO component: integral component of Golgi membrane (IEA)
Domains: Glycosyl transferase, family 29; Sialyltransferase